Organism: Sulfolobus acidocaldarius (strain ATCC 33909 / DSM 639 / JCM 8929 / NBRC 15157 / NCIMB 11770)

Member: Archaeal glycosylation protein 16, gene agl16 (Saci_0807), UniProt Q4JAK2, EC 2.4.1.-
  Function: Glycosyltransferase catalyzing the last biosynthesis step of the N-glycan biosynthesis.
  Evidence for the pathway: experimental (PMID:23475978)

Pathway: S-layer biogenesis (cell surface structure biogenesis) in Sulfolobus acidocaldarius (strain ATCC 33909 / DSM 639 / JCM 8929 / NBRC 15157 / NCIMB 11770).
